Anti-angiogenic drugs can act as decoy agents, monoclonal antibodies, or tyrosine kinase inhibitors
Anti-Angiogenic Therapy: Current Challenges and Future Perspectives. Filipa Lopes-Coelho, et al. Int J Mol Sci. 2021 Apr;22(7):3765. PMC8038573, F2

Anti-angiogenic drugs can act as decoy agents, monoclonal antibodies, or tyrosine kinase inhibitors. Bevacizumab was the first anti-angiogenic drug approved for human use, however, its use as monotherapy is inefficient. Compensatory mechanisms of other angiogenic mediators induces a switch in the vascular endothelial growth factor (VEGF)-dependent state to a VEGF-independent angiogenic process and leads to patient resistance to VEGF signaling pathway blockade. Nowadays, a new class of drugs, by blocking other effectors in angiogenic signaling pathways, try to improve the clinical efficacy of anti-angiogenic therapies. In some scenarios, the use of anti-angiogenic therapies delays the disease outcome of cancer patients, still other patients do not have any additional benefits. The major signaling pathways downstream of VEGFRs, FGFRs, PDGRs, and c-MET in endothelial cells (ECs) are PI3K-AKT-mTOR, Ras-Raf-MEK-ERK, and JAK-STATs, which are pivotal for EC survival, proliferation, and migration. AKT: Protein kinase B; ERK: Extracellular-signal-regulated kinase; FGF: Fibroblast growth factor; FGFR: Fibroblast growth factor receptor; HGF: Hepatocyte growth factor; JAK: Janus protein tyrosine kinase; MEK: Mitogen-activated protein kinase; mTOR: Mammalian target of rapamycin; PDGF: Platelet-derived growth factor; PDGFR: Platelet-derived growth factor receptor; PI3K: Phosphoinositide 3-kinases; Raf: Serine/Threonine Kinase; STAT: Signal transducer and activator of transcription protein; VEGF: Vascular endothelial growth factor; VEGFR: Vascular endothelial growth factor receptor.

Text mining of the figure suggests these Mus musculus genes: ras, Mtor, Hgf
